Candidate Homo sapiens genes, from OCR of the figure and alias matching: MSC, CXCL12, BCR, CXCR4, SYK, LYN, BCL2
Candidate Mus musculus genes, from OCR of the figure and alias matching: Msc, Cxcl12, Bcr, Cxcr4, Syk, Lyn, tk, Bcl2

Caption: Targeting the CLL/MSC crosstalk using CXCR4/CXCL12 and BCR signaling inhibitors. Several therapeutic strategies have been proposed to inhibit CLL/MSC interactions. (a) blocking of CXCR4 using AMD3100 () or using a CXCR4 antibody (); (b) blocking CXCL12 using NOX-A12 (); (c) CXCR4/CXCL12 and BCR pathways are interconnected, another way to interfere is to target BCR pathway using different inhibitors: ibrutinib that inhibits BTK and downstream events such as MAPK, PI3K, or NF-κB activation () but also reduces VLA-4 activation induced by CXCL12 binding () and cell adhesion (). Acalabrutinib () that similarly acts on the migration, the homing and the mobilization of leukemic cells in the circulation. Idelalisib or duvelisib also reduced the ability of stromal cells to support CLL migration and adhesion (); (d) finally, targeting the over-expression of BCL2 partially induced by the microenvironment has also been proposed (, ). Figure created with BioRender.com.
Paper: Importance of Crosstalk Between Chronic Lymphocytic Leukemia Cells and the Stromal Microenvironment: Direct Contact, Soluble Factors, and Extracellular Vesicles. Nathan Dubois, et al. Front Oncol. 2020;10:1422. PMC7466743, F5
Pathway figure: Targeting the CLL/MSC crosstalk using CXCR4/CXCL12 and BCR signaling inhibitors
